RHEA:53404: (15R)-hydroperoxy-(5Z,8Z,11Z,13E)-eicosatetraenoate = 13-hydroxy-(14R,15S)-epoxy-(5Z,8Z,11Z)-eicosatrienoate

Left side:
- (15R)-hydroperoxy-(5Z,8Z,11Z,13E)-eicosatetraenoate [15(R)-HPETE(1−)]: CHEBI:82626; formula C20H31O4, charge -1; SMILES CCCCC[C@H](/C=C/C=C\C/C=C\C/C=C\CCCC(=O)[O-])OO
Right side:
- 13-hydroxy-(14R,15S)-epoxy-(5Z,8Z,11Z)-eicosatrienoate [13-hydroxy-(14R,15S)-epoxy-(5Z,8Z,11Z)-icosatrienoate(1−)]: CHEBI:137324; formula C20H31O4, charge -1; SMILES CCCCC[C@@H]1O[C@@H]1C(O)/C=C\C/C=C\C/C=C\CCCC(=O)[O-]
Reaction SMILES (left to right): CCCCC[C@H](/C=C/C=C\C/C=C\C/C=C\CCCC(=O)[O-])OO>>CCCCC[C@@H]1O[C@@H]1C(O)/C=C\C/C=C\C/C=C\CCCC(=O)[O-]
Status: approved, chemically balanced.
Gene Ontology function: GO:0106255 hydroperoxy icosatetraenoate isomerase activity
Specific form of: a hydroperoxyeicosatetraenoate = a hydroxy-epoxy-eicosatetraenoate (RHEA:55560)

Literature: PMID:8555216
